Ligand: tioconazole
Type: synthetic organic, approved drug

Targets:
CYP8B1 [CYP8B1] (inhibitor, inhibition; pIC50 5.4; human; PMID 35944583)
CYP8B1 [CYP8B1] (inhibitor, inhibition; pKd 6.7; human; PMID 35944583)